Regulog: Cobalamin - Corynebacteriaceae
Species: Corynebacteriaceae
Database: RegPrecise 3
Biological process: Cobalamin biosynthesis
Effector: Adenosylcobalamin
Regulator family: RF00174
Regulator type: RNA regulatory element
Genomes: Corynebacterium glutamicum ATCC 13032 (5 genes); Corynebacterium diphtheriae NCTC 13129 (3 genes); Corynebacterium amycolatum SK46 (5 genes); Corynebacterium kroppenstedtii DSM 44385 (4 genes)

Regulated gene orthologs, most conserved first:
- btuC (Vitamin B12 ABC transporter, permease component BtuC): 2 of 4 genomes (DIP1084, ckrop_0415)
- btuD (Vitamin B12 ABC transporter, ATPase component BtuD / Adenosylcobinamide amidohydrolase (EC 3.5.1.90)): 2 of 4 genomes (DIP1085, ckrop_0416)
- btuF (Vitamin B12 ABC transporter, B12-binding component BtuF): 2 of 4 genomes (DIP1086, ckrop_0414)
- metE (5-methyltetrahydropteroyltriglutamate--homocysteine methyltransferase (EC 2.1.1.14)): 2 of 4 genomes (CORAM0001_1322, ckrop_1726)
- cbrV (Transmembrane component CbrV of energizing module of predicted cobalamin ECF transporter): 1 of 4 genomes (cg0623)
- cbrU (Duplicated ATPase component CbrU of energizing module of predicted cobalamin ECF transporter): 1 of 4 genomes (cg0622)
- cbrT (Substrate-specific component CbrT of predicted cobalamin ECF transporter): 1 of 4 genomes (cg0621)
- cbiM (Substrate-specific component CbiM of cobalt ECF transporter): 1 of 4 genomes (CORAM0001_2224)
- cbiN (Additional substrate-specific component CbiN of cobalt ECF transporter): 1 of 4 genomes (CORAM0001_2223)
- cbiQ (Transmembrane component CbiQ of energizing module of cobalt ECF transporter): 1 of 4 genomes (CORAM0001_2222)
- cbiO (ATPase component CbiO of energizing module of cobalt ECF transporter): 1 of 4 genomes (CORAM0001_2221)
